Text mining of the figure suggests these Homo sapiens genes: SIRT1, EGR1, CXCL5

Caption: Schematic representation of miR-34a regulating SIRT1/AMPKα signaling pathways and Egr1 involved in the HG-induced fibrosis and inflammation in RMCs. High glucose upregulates miR-34a and Egr1 expression, as well as decreases SIRT1 protein and AMPKα phosphorylation expression. miR-34a suppresses the activation of SIRT1/AMPKα and results in promoting Egr1-mediated inflammation and fibrosis in high glucose-cultured RMCs. AICAR activating AMPKα prevents Egr1 expression in high glucose. Meanwhile, metformin attenuates high glucose-stimulated inflammation and fibrosis in RMCs by regulating miR-34a-mediated SIRT1/AMPKα activity and the downstream Egr1 protein. HG: high glucose; SIRT1: sirtuin 1; AMPKα: adenosine monophosphate-activated protein kinase α; AICAR: 5-amino-4-imidazolecarboxamide riboside-1-b-D-ribofuranoside; Egr1: early growth response factor 1; FN: fibronectin; CTGF: connective tissue growth factor; MCP-1: monocyte chemoattractant protein 1; CXCL5: chemokine C-X-C motif ligand 5; RMCs: rat mesangial cells.
Paper: Metformin Regulating miR-34a Pathway to Inhibit Egr1 in Rat Mesangial Cells Cultured with High Glucose. Can Wu, et al. Int J Endocrinol. 2018;2018:6462793. PMC5841108, F11
Pathway figure: Schematic representation of miR-34a regulating SIRT1/AMPKA signaling pathways and Egr1 involved in the HG-induced fibrosis and inflammation in RMCs
